Organism: Arabidopsis thaliana

Subunits
tryptophan aminotransferase (TAA1, UniProt Q9S7N2), EC 2.6.1.5. Tryptophan aminotransferase is an enzyme in the cytosol that catalyzes a reaction in the plastoquinol-9 biosynthesis pathway whereby L-tryptophan becomes 4-hydroxyphenylpyruvate. It requires pyridoxal 5'-phosphate as a cofactor.
Tryptophan aminotransferase-related protein 1 (TAR1, UniProt Q9LR29), EC 2.6.1.27; 2.6.1.99. Probably involved in auxin production. TAA1, TAR1 and TAR2 are required for proper embryo patterning.
Tryptophan aminotransferase-related protein 2 (TAR2, UniProt Q94A02), EC 2.6.1.27; 2.6.1.99. Involved in auxin production. Both TAA1 and TAR2 are required for maintaining proper auxin levels in roots, while TAA1, TAR1 and TAR2 are required for proper embryo patterning. Involved in the maintenance of the root stem cell niches.

Reactions catalysed
Pyruvic acid + L-Tryptophan <=> L-Alanine + indole-3-pyruvate
2-Oxo-3-phenylpropanoic acid (Mixture oxo and keto) + L-Glutamic acid <=> Oxoglutaric acid + L-Phenylalanine
L-Phenylalanine + Pyruvic acid <=> 2-Oxo-3-phenylpropanoic acid (Mixture oxo and keto) + L-Alanine
L-Tyrosine + Oxoglutaric acid => 4-Hydroxyphenylpyruvic acid + L-Glutamic acid

Enzyme or complex: L-tryptophan--pyruvate aminotransferase 